SLPI-TUBB1 complex
Homo sapiens, CORUM

Secretory leukocyte protease inhibitor (SLPI) is a serine protease antagonist characterized principally as a secreted factor with multiple roles in inflammation. SLPI is a microtubule-associated protein, interacts selectively with the beta1 tubulin isoform and is expressed in 2 discrete compartments in megakaryocytes and platelets. Beta1 tubulin is required not only for normal SLPI expression in platelets but also for full expression of protease inhibitory activity. The findings reveal an interaction between a cytoskeletal protein and an inhibitor of proteolysis. Platelet activation disrupts colocalization between SLPI and beta1-tubulin.

Functions: regulation of gene expression; tubulin binding; regulation of proteolysis; regulation of serine-type peptidase activity
Cell line: human neutrophils
Purification: two hybrid; far western blotting
Reference: PMID 15315966

Subunits (2):
- SLPI (secretory leukocyte peptidase inhibitor): Antileukoproteinase
- TUBB1 (tubulin beta 1 class VI): Tubulin beta-1 chain
